EC 6.2.1.11: biotin--CoA ligase

Reaction catalysed:
- biotin + ATP + CoA = biotinyl-CoA + AMP + diphosphate
Other names: biotinyl-CoA synthetase
Class: Ligases (EC 6.-.-.-) > Forming carbon-sulfur bonds (EC 6.2.-.-) > Acid--thiol ligases (EC 6.2.1.-)
Rhea reactions: biotin + ATP + CoA = biotinyl-CoA + AMP + diphosphate (RHEA:19681)
